Organism: Escherichia coli K-12 MG1655
Source: ECMDB

Reactions of these enzymes among the pathway's metabolites
1. Adenosine triphosphate + Water + Butanesulfonate => Adenosine diphosphate + Phosphate + Hydrogen ion + Butanesulfonate + ADP; enzyme: Aliphatic sulfonates import ATP-binding protein SsuB (ssuB), Putative aliphatic sulfonates transport permease protein ssuC (ssuC), Putative aliphatic sulfonates-binding protein (ssuA)
2. Adenosine triphosphate + Water + Sulfate => Adenosine diphosphate + Phosphate + Hydrogen ion + Sulfate + ADP; enzyme: Sulfate transport system permease protein cysT (cysU), Sulfate transport system permease protein cysW (cysW), Sulfate-binding protein (sbp), Sulfate/thiosulfate import ATP-binding protein cysA (cysA)
3. Adenosine triphosphate + Hydrogen ion + Sulfate => Adenosine phosphosulfate + Pyrophosphate; enzyme: Sulfate adenylyltransferase subunit 1 (cysN), Sulfate adenylyltransferase subunit 2 (cysD)
4. Adenosine phosphosulfate + Adenosine triphosphate => Phosphoadenosine phosphosulfate + Adenosine diphosphate + Hydrogen Ion; enzyme: Adenylyl-sulfate kinase (cysC)
5. Phosphoadenosine phosphosulfate + Water <=> Phosphate + Adenosine phosphosulfate; enzyme: 3'(2'),5'-bisphosphate nucleotidase cysQ (cysQ)
6. Taurine + Adenosine triphosphate + Water => Taurine + Adenosine diphosphate + Phosphate + Hydrogen ion + ADP; enzyme: Taurine import ATP-binding protein TauB (tauB), Taurine transport system permease protein tauC (tauC), Taurine-binding periplasmic protein (tauA)
7. Taurine + Oxoglutaric acid + Oxygen => Sulfite + Succinic acid + Aminoacetaldehyde + Carbon dioxide; enzyme: Alpha-ketoglutarate-dependent taurine dioxygenase (tauD)
8. 3 NADPH + 5 Hydrogen ion + Sulfite => Hydrogen sulfide + 3 Water + 3 NADP; enzyme: Sulfite reductase [NADPH] flavoprotein alpha-component (cysJ), Sulfite reductase [NADPH] hemoprotein beta-component (cysI)
9. O-Acetylserine + Hydrogen sulfide => Hydrogen Ion + Acetic acid + L-Cysteine; enzyme: Cysteine synthase A (cysK), Cysteine synthase B (cysM)
10. L-Cysteine => Hydrogen Ion + Hydrogen sulfide + 2-Aminoacrylic acid; enzyme: Cystathionine beta-lyase metC (metC), Cysteine synthase A (cysK), Cysteine synthase B (cysM), Protein malY (malY), Tryptophanase (tnaA)
11. Cyanide + Thiosulfate => Thiocyanate + Sulfite + Hydrogen ion; enzyme: 3-mercaptopyruvate sulfurtransferase (sseA), Thiosulfate sulfurtransferase PspE (pspE), Thiosulfate sulfurtransferase glpE (glpE)
12. O-Acetylserine => Hydrogen Ion + Acetic acid + L-Cysteine; enzyme: Cysteine synthase B (cysM)

Proteins
3'(2'),5'-bisphosphate nucleotidase cysQ (cysQ, b4214, P22255); 3-mercaptopyruvate sulfurtransferase (sseA, b2521, P31142); Adenylyl-sulfate kinase (cysC, b2750, P0A6J1); Aliphatic sulfonates import ATP-binding protein SsuB (ssuB, b0933, P0AAI1); Alkanesulfonate monooxygenase (ssuD, b0935, P80645); Alpha-ketoglutarate-dependent taurine dioxygenase (tauD, b0368, P37610); Cystathionine beta-lyase metC (metC, b3008, P06721); Cysteine synthase A (cysK, b2414, P0ABK5); Cysteine synthase B (cysM, b2421, P16703); Phosphoadenosine phosphosulfate reductase (cysH, b2762, P17854); Protein malY (malY, b1622, P23256); Putative aliphatic sulfonates transport permease protein ssuC (ssuC, b0934, P75851); Putative aliphatic sulfonates-binding protein (ssuA, b0936, P75853); Sulfate adenylyltransferase subunit 1 (cysN, b2751, P23845); Sulfate adenylyltransferase subunit 2 (cysD, b2752, P21156); Sulfate transport system permease protein cysT (cysU, b2424, P16701); Sulfate transport system permease protein cysW (cysW, b2423, P0AEB0); Sulfate-binding protein (sbp, b3917, P0AG78); Sulfate/thiosulfate import ATP-binding protein cysA (cysA, b2422, P16676); Sulfite reductase [NADPH] flavoprotein alpha-component (cysJ, b2764, P38038); Sulfite reductase [NADPH] hemoprotein beta-component (cysI, b2763, P17846); Taurine import ATP-binding protein TauB (tauB, b0366, Q47538); Taurine transport system permease protein tauC (tauC, b0367, Q47539); Taurine-binding periplasmic protein (tauA, b0365, Q47537); Thiosulfate sulfurtransferase PspE (pspE, b1308, P23857); Thiosulfate sulfurtransferase glpE (glpE, b3425, P0A6V5); Tryptophanase (tnaA, b3708, P0A853)

Metabolites
2-Aminoacrylic acid; 2-Iminopropanoate; ADP; Acetic acid; Adenosine 3',5'-diphosphate; Adenosine phosphosulfate; Adenosine triphosphate; Aminoacetaldehyde; Ammonium; Betaine aldehyde; Butanesulfonate; Carbon dioxide; Cyanide; FMNH2; Flavin Mononucleotide; Hydrogen ion; Hydrogen sulfide; L-Cysteine; Magnesium; NADP; NADPH; O-Acetylserine; Oxoglutaric acid; Oxygen; Phosphate; Phosphoadenosine phosphosulfate; Pyridoxal 5'-phosphate; Pyrophosphate; Pyruvic acid; Succinic acid; Sulfate; Sulfite; Taurine; Thiocyanate; Thiosulfate; Water

Pathway: sulfur metabolism (butanesulfonate) (PW000923)